GJA1: innate immunity interactions
Curated in InnateDB. Organism: Homo sapiens.

- ZACN interacts with GJA1 (physical association). anti bait coimmunoprecipitation, epithelial cell, embryonic kidney cell line, PMID 26186194